Possible Homo sapiens genes, matched automatically to the figure's text: BAX, MTOR, MYC, STAT3, HAMP, TRAF6, ARC
Possible Mus musculus genes, matched automatically to the figure's text: ras, ti, Bax, Mtor, Myc, Stat3, Hamp, Traf6, Arc

Caption: Myricetin regulatory influence on several cellular pathways. Myricetin modulates essential cellular pathways that support cell survival, growth, proliferation, cell cycle division, and apoptosis. PI3K/Akt and RAF/MEK/ERK signaling cascades are mainly influenced by myricetin action. Further, it acts as a negative modulator of the NFkB pathway, either by directly acting on it or by promoting signaling through the Nrf2 pathway. It also blocks JAK/STAT pathway. Myricetin also interacts with cell surface receptors of the RTKs family. It directly interacts with the TGF receptor and hinders TGF signaling. It also has a role in preventing beta-catenin accumulation in the cytoplasm by activating GSK 3b. Furthermore, it also turns on the hippo pathway by promoting LATS activity directly or through JNK. Myricetin's pro-apoptotic function is also known. It promotes Bax mitochondrial translocation through p53 activation or via Akt pathway inhibition
Paper: Myricetin: targeting signaling networks in cancer and its implication in chemotherapy. Zeeshan Javed, et al. Cancer Cell Int. 2022;22:239. PMC9336020, F1
Pathway figure: Myricetin: targeting signaling networks in cancer and its implication in chemotherapy
